Pathway: IMP biosynthesis via de novo pathway
Organism: Neisseria meningitidis serogroup C (strain 053442)

Class: Purine metabolism

Sub-pathway: 5-amino-1-(5-phospho-D-ribosyl)imidazole from N(2)-formyl-N(1)-(5-phospho-D-ribosyl)glycinamide
Step 2 of 2: Phosphoribosylformylglycinamidine cyclo-ligase, gene purM (NMCC_1133), UniProt A9LZD2, EC 6.3.3.1
  2-formamido-N(1)-(5-O-phospho-beta-D-ribosyl)acetamidine + ATP = 5-amino-1-(5-phospho-beta-D-ribosyl)imidazole + ADP + phosphate + H(+) [RHEA:23032]
  Location: Cytoplasm
  Evidence for the pathway: by sequence model

Sub-pathway: 5-amino-1-(5-phospho-D-ribosyl)imidazole-4-carboxamide from 5-amino-1-(5-phospho-D-ribosyl)imidazole-4-carboxylate
Step 1 of 2: Phosphoribosylaminoimidazole-succinocarboxamide synthase, gene purC (NMCC_0721), UniProt A9M3I9, EC 6.3.2.6
  5-amino-1-(5-phospho-D-ribosyl)imidazole-4-carboxylate + L-aspartate + ATP = (2S)-2-[5-amino-1-(5-phospho-beta-D-ribosyl)imidazole-4-carboxamido]succinate + ADP + phosphate + 2 H(+) [RHEA:22628]
  Evidence for the pathway: by sequence model

Sub-pathway: 5-formamido-1-(5-phospho-D-ribosyl)imidazole-4-carboxamide from 5-amino-1-(5-phospho-D-ribosyl)imidazole-4-carboxamide (10-formyl THF route)
Step 1 of 1: Bifunctional purine biosynthesis protein PurH, gene purH (NMCC_0926), UniProt A9M4I2, EC 2.1.2.3, 3.5.4.10
  (6R)-10-formyltetrahydrofolate + 5-amino-1-(5-phospho-beta-D-ribosyl)imidazole-4-carboxamide = 5-formamido-1-(5-phospho-D-ribosyl)imidazole-4-carboxamide + (6S)-5,6,7,8-tetrahydrofolate [RHEA:22192]
  IMP + H2O = 5-formamido-1-(5-phospho-D-ribosyl)imidazole-4-carboxamide [RHEA:18445]
  Evidence for the pathway: by sequence model

Sub-pathway: IMP from 5-formamido-1-(5-phospho-D-ribosyl)imidazole-4-carboxamide
Step 1 of 1: Bifunctional purine biosynthesis protein PurH, gene purH (NMCC_0926), UniProt A9M4I2, EC 2.1.2.3, 3.5.4.10
  (6R)-10-formyltetrahydrofolate + 5-amino-1-(5-phospho-beta-D-ribosyl)imidazole-4-carboxamide = 5-formamido-1-(5-phospho-D-ribosyl)imidazole-4-carboxamide + (6S)-5,6,7,8-tetrahydrofolate [RHEA:22192]
  IMP + H2O = 5-formamido-1-(5-phospho-D-ribosyl)imidazole-4-carboxamide [RHEA:18445]
  Evidence for the pathway: by sequence model
